One subsystem of OptFlux repository model iCyp752, a genome-scale metabolic model of an organism that the file does not name: 1 reaction and 1 gene.
The model file names no subsystems; reactions are grouped by the subsystem or pathway that their identifiers have in BiGG, VMH, KEGG or MetaCyc, so a group may be only a fragment of its pathway.

- O2 + Linoleate → 13(S)-HPODE in the cytosol. Linoleate:oxygen 13-oxidoreductase (EC 1.13.11.33), encoded by PCC8801_3106.

Subsystem: Linoleic acid metabolism